Gluconeogenesis in Mycoplasmoides gallisepticum (strain R(low / passage 15 / clone 2)) (Mycoplasma gallisepticum)

Class: Carbohydrate biosynthesis

Member: Glucose-6-phosphate isomerase, gene pgi (MYCGA6360), UniProt Q9KX58, EC 5.3.1.9
  alpha-D-glucose 6-phosphate = beta-D-fructose 6-phosphate [RHEA:11816]
  Location: Cytoplasm
  Function: Catalyzes the reversible isomerization of glucose-6-phosphate to fructose-6-phosphate.
  Evidence for the pathway: by sequence model
Member: Triosephosphate isomerase, gene tpiA (MYCGA5810), UniProt Q7NAQ4, EC 5.3.1.1
  D-glyceraldehyde 3-phosphate = dihydroxyacetone phosphate [RHEA:18585]
  Location: Cytoplasm
  Evidence for the pathway: by sequence model
